Reaction catalysed:
- Endonucleolytic cleavage of DNA to give specific double-stranded fragments with terminal 5'-phosphates
Cofactors recorded on its proteins: Mg(2+) (28), Zn(2+) (2), K(+) (1)

Swiss-Prot proteins (117 in 70 organisms):
- Acetobacter pasteurianus (Acetobacter turbidans): apaLIR (O52703)
- Acinetobacter calcoaceticus: accIR (P24546)
- Aeropyrum pernix (strain ATCC 700893 / DSM 11879 / JCM 9820 / NBRC 100138 / K1): APE_2001.1 (Q9YAD8)
- Anabaena variabilis: avaIR (P0A458)
- Aneurinibacillus aneurinilyticus (Bacillus aneurinolyticus): banIR (P19887)
- Avibacterium volantium (Pasteurella volantium): hgaIR (P43418)
- Azospirillum brasilense: abrIR (P26919)
- Bacillus amyloliquefaciens (Bacillus velezensis): bamHIR (P23940)
- Bacillus sp. (strain NEB-606): bslIRalpha (Q9LAI1), bslIRbeta (Q9LAI0)
- Bacillus sp. (strain RFL6): bsp6IR (P43419)
- Bacillus subtilis: bglIR (O68557), bglIIR (Q45488), hsdBR (P33562), hsdFR (P25217), hsdRR (P06529)
- Bacillus subtilis (strain 168): ydiR (O35025), ydiS (O34885), ydjA (O34303)
- Cereibacter sphaeroides (Rhodobacter sphaeroides): rsrIR (P21763)
- Citrobacter freundii: cfrBIR (Q04852), cfr9IR (Q60132), cfr10IR (P56200)
- Desulfomicrobium norvegicum (strain DSM 1741 / NCIMB 8310) (Desulfovibrio baculatus (strain Norway 4)) (Desulfovibrio desulfuricans (strain Norway 4)): ddeIR (P05301)
- Enterobacteria phage P21 (Bacteriophage 21) (Bacteriophage P21): 2 (P36693)
- Escherichia coli: eco57IR (P25239), ecoRIR (P00642), eco29kIR (Q46944), ecoRIIR (P14633), ecoRVR (P04390), eco47IR (P50194), eco47IIR (P50195)
- Escherichia phage lambda (Bacteriophage lambda): A (P03708)
- Geobacillus stearothermophilus (Bacillus stearothermophilus): bsoBIR (P70985), bstVIR (P43421)
- Haemophilus aegyptius: haeIIR (O30869), haeIIIR (O68584)
- Haemophilus influenzae: hincIIR (P17743), hinfIR (P20588)
- Haemophilus influenzae (strain ATCC 51907 / DSM 11121 / KW20 / Rd): hindIIR (P44413), hindIIIR (P43870), hindVRP (P44999)
- Haemophilus parahaemolyticus: hphIR (P50191), hhaIIR (P00643)
- Haemophilus parainfluenzae: hpaIR (P29537), hpaIIR (P36433)
- Helicobacter pylori (strain ATCC 700392 / 26695) (Campylobacter pylori): hpyAIR (O25042)
- Helicobacter pylori (strain DSM 105292 / G27): hpy188IIIR (B5Z883), hpyCH4VR (B5Z9G8)
- Herpetosiphon aurantiacus (Herpetosiphon giganteus): hgiBIR (P25257), hgiCIR (P25258), hgiCIIR (P25259), hgiDIR (P24599), P25280, hgiEIR (P25260), hgiGIR (P25261)
- Heyndrickxia coagulans (Weizmannia coagulans): bcgIA (Q07605), bcgIB (Q07606)
- Klebsiella pneumoniae: kpnIR (P25237)
- Lactococcus lactis subsp. cremoris (Streptococcus cremoris): llaDCHIR (P50177), scrFIR (O34104)
- Lentzea aerocolonigenes (Lechevalieria aerocolonigenes) (Saccharothrix aerocolonigenes): naeIR (P50187)
- Limnospira platensis (strain NIES-39 / UTEX 3086 / IAM M-135) (Arthrospira platensis): aplIR (D4ZX34)
- Methanocaldococcus jannaschii (strain ATCC 43067 / DSM 2661 / JAL-1 / JCM 10045 / NBRC 100440) (Methanococcus jannaschii): mjaIR (Q58391), mjaIIR (Q58844), mjaIIIR (Q58017), mjaIVR (Q58723), mjaVR (Q58895), mjaVIRP (P81326), MJ1199 (Q58599), MJECS02 (Q60301)
- Methanothermobacter thermautotrophicus (Methanobacterium thermoformicicum): mthTIR (P29565), mthZIR (P29566)
- Methanothermobacter wolfeii (Methanobacterium wolfei): mwoIR (O59646)
- Microbacterium ammoniaphilum: mamIR (P50189)
- Moraxella bovis: mboIR (P34719), mboIIR (P23191)
- Moraxella sp: mspIR (P11405)
- Mycoplasma sp: munIR (P43642)
- Neisseria gonorrhoeae: ngoBIR (Q50973), ngoBVR (Q50975), ngoFVIIR (Q50976), ngoMIVR (P31032), ngoPIIR (P24617)
- Neisseria lactamica: nlaIIIR (Q51083), nlaIVR (P50183)
- Neisseria meningitidis serogroup C: nmeDIRP (Q9RLM3)
- Nostoc sp. (strain ATCC 29411 / PCC 7524): nspVR (P35677)
- Nostoc sp. (strain PCC 7120 / SAG 25.82 / UTEX 2576): avaIR (P0A457)
- Oceanobacter kriegii (Oceanospirillum kriegii): okrAIR (E2JKI3)
- Paramecium bursaria Chlorella virus 1 (PBCV-1): CVIAIIR (P31117)
- Paramecium bursaria Chlorella virus IL3A (PBCV-IL3A): CVJIR (P52283)
- Planomicrobium okeanokoites (Planococcus okeanokoites) (Flavobacterium okeanokoites): fokIR (P14870)
- Proteus hauseri: pvuIR (P31031), pvuIIR (P23657)
- Providencia stuartii: pstIR (P00640)
- Pseudomonas aeruginosa: paeR7IR (P05104)
- Rhodococcus hoagii (Prescottella equi): ceqIR (P42827)
- Salmonella infantis: sinIR (P09796)
- Serratia marcescens: smaIR (P14229)
- Shigella sonnei: ssoIIR (P34880)
- Staphylococcus aureus: sau3AIR (P16667), sau96IR (P23736)
- Streptococcus pneumoniae: dpnB (P09357)
- Streptococcus pneumoniae (strain ATCC BAA-255 / R6): dpnC (P0A460)
- Streptococcus pneumoniae serotype 4 (strain ATCC BAA-334 / TIGR4): dpnC (P0A459)
- Streptococcus sanguinis: stsIR (P29346)
- Streptomyces achromogenes: sacIR (O31074)
- Streptomyces albus G: salIR (Q53608)
- Streptomyces caespitosus: scaIR (O52691)
- Streptomyces fimbriatus: sfiIR (O52512)
- Thalassovita gelatinovora (Thalassobius gelatinovorus): ageIR (Q9KHV6)
- Thermus aquaticus: taqIR (P14386)
- Thermus thermophilus (strain ATCC 27634 / DSM 579 / HB8): tthHB8IR (P29748)
- Xanthomonas campestris pv. amaranthicola: xamIR (P96189)
- Xanthomonas campestris pv. cyanopsidis: xcyIR (P30773)
- Xanthomonas vasicola: Q9KVZ7

This is EC 3.1.21.4, type II site-specific deoxyribonuclease.
Other names: type II restriction enzyme
Class: Hydrolases (EC 3.-.-.-) > Acting on ester bonds (EC 3.1.-.-) > Endodeoxyribonucleases producing 5'-phosphomonoesters (EC 3.1.21.-)
Comments:
- Large group of enzymes which recognize specific short DNA sequences and cleave either within, or at a short specific distance from, the recognition site.
- See the REBASE database for a complete list of these enzymes: http://rebase.neb.com/rebase/
- Formerly EC 3.1.23.1, EC 3.1.23.2, EC 3.1.23.3, EC 3.1.23.4, EC 3.1.23.5, EC 3.1.23.6, EC 3.1.23.7, EC 3.1.23.8, EC 3.1.23.9, EC 3.1.23.10, EC 3.1.23.11, EC 3.1.23.12, EC 3.1.23.13, EC 3.1.23.14, EC 3.1.23.15, EC 3.1.23.16, EC 3.1.23.17, EC 3.1.23.18, EC 3.1.23.19, EC 3.1.23.20, EC 3.1.23.21, EC 3.1.23.22, EC 3.1.23.23, EC 3.1.23.24, EC 3.1.23.25, EC 3.1.23.26, EC 3.1.23.27, EC 3.1.23.28, EC 3.1.23.29, EC 3.1.23.30, EC 3.1.23.31, EC 3.1.23.32, EC 3.1.23.33, EC 3.1.23.34, EC 3.1.23.35, EC 3.1.23.36, EC 3.1.23.37, EC 3.1.23.38, EC 3.1.23.39, EC 3.1.23.40, EC 3.1.23.41, EC 3.1.23.42, EC 3.1.23.43, EC 3.1.23.44, EC 3.1.23.45, EC 3.1.23.46, EC 3.1.23.47, EC 3.1.23.48, EC 3.1.23.49, EC 3.1.23.50, EC 3.1.23.51, EC 3.1.23.52, EC 3.1.23.53, EC 3.1.23.54, EC 3.1.23.55, EC 3.1.23.56, EC 3.1.23.57, EC 3.1.23.58 and EC 3.1.23.59.
